S-adenosyl-L-methionine biosynthesis in Acidovorax ebreus (strain TPSY) (Diaphorobacter sp. (strain TPSY))

Class: Amino-acid biosynthesis

Sub-pathway: S-adenosyl-L-methionine from L-methionine
Step 1 of 1: S-adenosylmethionine synthase, gene metK (Dtpsy_0683), UniProt B9MDD1, EC 2.5.1.6
  L-methionine + ATP + H2O = S-adenosyl-L-methionine + phosphate + diphosphate [RHEA:21080]
  Cofactors: Mg(2+), K(+)
  Location: Cytoplasm
  Function: Catalyzes the formation of S-adenosylmethionine (AdoMet) from methionine and ATP. The overall synthetic reaction is composed of two sequential steps, AdoMet formation and the subsequent tripolyphosphate hydrolysis which occurs prior to release of AdoMet from the enzyme.
  Evidence for the pathway: by sequence model
